Possible Homo sapiens genes, matched automatically to the figure's text: RPA3, RPA1, RPA2, ARC, IFNG, POMP, RPE, RET, RPN1

Caption: Upregulated genes in proteasome biosynthetic pathway at 24 h after inoculation using F. oxysporum.
Paper: Transcriptome Sequencing Analysis Provides Insights Into the Response to Fusarium oxysporum in Lilium pumilum. Xiangfeng He, et al. Evol Bioinform Online. 2019;15:1176934319838818. PMC6563521, Figure 5
Pathway figure: Upregulated genes in proteasome biosynthetic pathway at 24 h after inoculation using F
